Organism: Escherichia coli (strain SMS-3-5 / SECEC)

Member: Glycogen debranching enzyme, gene glgX (EcSMS35_3713), UniProt B1LI92, EC 3.2.1.196
  Hydrolysis of (1->6)-alpha-D-glucosidic linkages to branches with degrees of polymerization of three or four glucose residues in limit dextrin.
  Function: Removes maltotriose and maltotetraose chains that are attached by 1,6-alpha-linkage to the limit dextrin main chain, generating a debranched limit dextrin.
  Evidence for the pathway: by sequence model

Pathway: glycogen degradation (glycan degradation) in Escherichia coli (strain SMS-3-5 / SECEC).
